Type: protein
Organism: Homo sapiens

Curated causal relations that act on it:
chloramphenicol (chemical) down-regulates the quantity of [this protein] by chemical inhibition.
  Evidence (PMID 23148581; Homo sapiens, NCI-H1299 cell): Chloramphenicol treatment suppressed mitochondria translation of mtDNA-encoded cytochrome c oxidase subunit I (Cox I) in H1299 cell.

Regulated entity: MT-CO1
Identifier: P00395
Protein name: Cytochrome c oxidase subunit 1